# NR3C1
Type: protein
Organism: Homo sapiens
Identifier: P04150
Protein name: Glucocorticoid receptor

Curated causal relations that act on it:
CRTC2 (CREB-regulated transcription coactivator 2) up-regulates the activity of NR3C1 by binding.
  Evidence (PMID 26652733; Homo sapiens): We show here that CRTC2 also functions as a coactivator for the glucocorticoid receptor (GR).

NCOA2 (Nuclear receptor coactivator 2) up-regulates the activity of NR3C1 by binding.
  Evidence (PMID 29170386; Mus musculus, macrophage): Here we report that GRIP1 loss in macrophages attenuates glucocorticoid induction of several anti-inflammatory targets, and that GC treatment of quiescent macrophages globally directs GRIP1 toward GR binding sites dominated by palindromic GC response elements (GRE), suggesting a non-redundant GRIP1 function as a GR coactivator.

glucocorticoid (small molecule) up-regulates the activity of NR3C1 by binding.
  Evidence (PMID 18049904; Homo sapiens): Glucocorticoid action in cells is mediated by a specific receptor protein, the glucocorticoid receptor (GR). GR is a member of a superfamily of ligand-inducible transcription factors that control a variety of physiological functions; such as, metabolism, development, and reproduction.

11-deoxycorticosterone (small molecule) up-regulates the activity of NR3C1 by chemical activation.
  Evidence (PMID 8282004; Chlorocebus aethiops, COS-1 cell): The sex steroid progesterone bound with an affinity (ki < 0.01 nM) even higher than that of aldosterone to the human mineralocorticoid receptor and effectively antagonized the effect of aldosterone via the human mineralocorticoid receptor in functional co-transfection assays. This indicates that progesterone has potent antimineralocorticoid properties, while its antiglucocorticoid effects were less pronounced. The partial agonistic activities of antihormones in this assay suggest a direct interaction of antihormone-receptor complexes with the response elements on the DNA. aldosterone shows a higher functional sensitivity for the human mineralocorticoid receptor than deoxycorticosterone (higher affinity) or cortisol (similar affinity). Moreover, the very high binding affinity of the human mineralocorticoid receptor for progesterone (k i < 0.0l nM) in combination with the very low agonistic activity indicates that progesterone may act as a potent human mineralocorticoid receptor antagonist that is even more effective than spironolactone (k~ = 5.7 nM), which displays no partial agonistic activity (fig. 4).

6alpha-methylprednisolone (chemical) up-regulates NR3C1 by chemical activation.
  Evidence (PMID 9259419; Homo sapiens; rheumatoid arthritis)
  Evidence (PMID 1159081; Homo sapiens; inflammation)
  Evidence (PMID 6749443; Homo sapiens; bronchial ashma)

Difluprednate (chemical) up-regulates the activity of NR3C1 by chemical activation.
  Evidence (PMID 21182429; in vitro): BMP had the highest K(i) value (8.4 × 10(-8) nmol/L), whereas DFB had the lowest (6.1 × 10(-11) nmol/L). The GCRBA of DFBA was intermediate to these 2 values (7.8 × 10(-10) nmol/L).

betamethasone (chemical) up-regulates NR3C1 by chemical activation.
  Evidence (PMID 17561562; Homo sapiens; dermatitis)

budesonide (chemical) up-regulates NR3C1 by chemical activation.
  Evidence (PMID 9753485; Homo sapiens; Crohn's Disease)
  Evidence (PMID 6958488; Homo sapiens; nasal polyposys)
  Evidence (PMID 11208622; Homo sapiens; ashma)
  Evidence (PMID 9657565; Homo sapiens; allergic rhinitis)

budesonide (chemical) up-regulates the activity of NR3C1 by chemical activation.
  Evidence (PMID 9793625; in vitro): Mometasone furoate (MF, CAS 83919-23-7, Sch 32088), budesonide (BUD, CAS 51372-29-3), fluticasone propionate (FP, CAS 80474-14-2), and triamcinolone acetonide (TA, CAS-76-25-5) are corticosteroids. All of the test compounds had a higher affinity for the recombinant glucocorticoid receptor than the reference glucocorticoid receptor ligand, dexamethasone (DEX, CAS 50-02-2). All compounds showed greater potency than dexamethasone in stimulating transcription of a synthetic target gene regulated by a glucocorticoid response element.

clobetasol (chemical) up-regulates the activity of NR3C1 by chemical activation.
  Evidence (PMID 4594577; Homo sapiens): The clinical evaluation of a new topical corticosteroid, clobetasol propionate. An international controlled trial.

cortisol (small molecule) up-regulates the activity of NR3C1 by chemical activation.
  Evidence (PMID 8282004; Chlorocebus aethiops, COS-1 cell): The sex steroid progesterone bound with an affinity (ki < 0.01 nM) even higher than that of aldosterone to the human mineralocorticoid receptor and effectively antagonized the effect of aldosterone via the human mineralocorticoid receptor in functional co-transfection assays. This indicates that progesterone has potent antimineralocorticoid properties, while its antiglucocorticoid effects were less pronounced. The partial agonistic activities of antihormones in this assay suggest a direct interaction of antihormone-receptor complexes with the response elements on the DNA. aldosterone shows a higher functional sensitivity for the human mineralocorticoid receptor than deoxycorticosterone (higher affinity) or cortisol (similar affinity). Moreover, the very high binding affinity of the human mineralocorticoid receptor for progesterone (k i < 0.0l nM) in combination with the very low agonistic activity indicates that progesterone may act as a potent human mineralocorticoid receptor antagonist that is even more effective than spironolactone (k~ = 5.7 nM), which displays no partial agonistic activity (fig. 4).

cortisone (chemical) up-regulates NR3C1 by chemical activation.
  Evidence (PMID 14817168; Homo sapiens; allergy)

dehydroepiandrosterone (chemical) up-regulates NR3C1 by chemical activation.
  Evidence (PMID 9489820; Homo sapiens; systemic lupus erythematosus)

dexamethasone (chemical) up-regulates the activity of NR3C1 by chemical activation.
  Evidence (PMID 8282004; Chlorocebus aethiops, COS-1 cell): The sex steroid progesterone bound with an affinity (ki < 0.01 nM) even higher than that of aldosterone to the human mineralocorticoid receptor and effectively antagonized the effect of aldosterone via the human mineralocorticoid receptor in functional co-transfection assays. This indicates that progesterone has potent antimineralocorticoid properties, while its antiglucocorticoid effects were less pronounced. The partial agonistic activities of antihormones in this assay suggest a direct interaction of antihormone-receptor complexes with the response elements on the DNA. aldosterone shows a higher functional sensitivity for the human mineralocorticoid receptor than deoxycorticosterone (higher affinity) or cortisol (similar affinity). Moreover, the very high binding affinity of the human mineralocorticoid receptor for progesterone (k i < 0.0l nM) in combination with the very low agonistic activity indicates that progesterone may act as a potent human mineralocorticoid receptor antagonist that is even more effective than spironolactone (k~ = 5.7 nM), which displays no partial agonistic activity (fig. 4).

dexamethasone (chemical) up-regulates NR3C1 by chemical activation.
  Evidence (PMID 27660409; Homo sapiens; diabetic macular edema): They differ according to their glucocorticoid-receptor binding affinities (dexamethasone > triamcinolone > fluocinolone) and their lipophilicity (triamcinolone > fluocinolone > dexamethasone), characteristics that may partially explain their relative potencies
  Evidence (PMID 20956975; Homo sapiens): Glucocorticoids, such as dexamethasone, have been used as in vitro inducers of adipogenesis. However, the roles of the glucocorticoid receptor (gr) in adipogenesis have not been well characterized yet. Here, we show that inhibition of gr activity using the gr antagonist ru486 prevents human mesenchymal stem cell and mouse embryonic fibroblast (mef) differentiation into adipocytes

prednisolone (chemical) up-regulates NR3C1 by chemical activation.
  Evidence (PMID 11777359; Homo sapiens; rheumatoid arthritis)
  Evidence (PMID 13760840; Homo sapiens)
  Evidence (PMID 8335191; Homo sapiens; Crohn's Disease)
  Evidence (PMID 8342904; Homo sapiens; ashma)

prednisone (chemical) up-regulates NR3C1 by chemical activation.
  Evidence (PMID 4344326; Homo sapiens; Bell's palsy)
  Evidence (PMID 3930339; Homo sapiens; ulcerative colitis)
  Evidence (PMID 8143061; Homo sapiens; asthma)
  Evidence (PMID 9753485; Homo sapiens; Crohn's Disease)
  Evidence (PMID 4188963; Homo sapiens; dermatitis)

PPP1CA (Serine/threonine-protein phosphatase PP1-alpha catalytic subunit) up-regulates the activity of NR3C1 by dephosphorylation.
  Evidence (PMID 32585168; Homo sapiens): The current study assessed whether PP1α can stimulate GR function and tested two different hypotheses: First, that PP1α regulates GR activity through suppression of MDM2 activity by dephosphorylating it at Ser166, thereby reducing the MDM2-mediated ubiquitination of GR and the subsequent proteasomal degradation of the receptor, as shown for the MR and AR ( xref ; xref ); and second, that PP1α directly dephosphorylates the GR at a particular site to relieve functional repression as demonstrated for PP2A and PP5 ( xref ; xref ; xref ). The involvement of GR-Ser211 phosphorylation supports the assumption that altered subcellular trafficking is a mechanism less likely contributing to the PP1α-dependent GR activation.

CDK2 (Cyclin-dependent kinase 2) up-regulates the activity of NR3C1 by phosphorylation at Ser203 (DLEFSSGsPGKETNE), Ser211 (PGKETNEsPWRSDLL).
  Evidence (PMID 9199329; in vitro): Cyclin-dependent kinase (CDK) and mitogen-activated protein kinase (MAPK) phosphorylate the rat glucocorticoid receptor in vitro at distinct sites that together correspond to the major phosphorylated receptor residues observed in vivo; MAPK phosphorylates receptor residues threonine 171 and serine 246, whereas multiple CDK complexes modify serines 224 and 232. MAPKs and CDKs exert opposite effects on receptor transcriptional enhancement. From our results, we speculate that activators of the MAPK pathway, such as growth factors, insulin, and certain oncoproteins, or inhibitors of CDK function, such as tumor growth factor beta (TGF_), p21, and p27, might attenuate receptor-induced transcrip- tional responses. In contrast, negative regulators of MAPK, such as pKA, as well as activators of CDK, such as the cyclins or CAKs, should potentiate receptor action.

MAPK14 (Mitogen-activated protein kinase 14) up-regulates NR3C1 by phosphorylation at Ser211 (PGKETNEsPWRSDLL).
  Evidence (PMID 15817653; Homo sapiens): We found serine 211 of the human gr to be a substrate for p38 mapk both in vitro and intracellularly. Mutation of this site to alanine greatly diminished gr-driven gene transcription and apoptosis.
  Evidence (PMID 20660302; Mus musculus): We demonstrate here that AMPK differentially modulates glucocorticoid action by phosphorylating the human GR at serine 211 indirectly through the activation of p38 MAPK

SGK1 (Serine/threonine-protein kinase Sgk1) up-regulates the activity of NR3C1 by phosphorylation at Ser211 (PGKETNEsPWRSDLL), Ser203 (DLEFSSGsPGKETNE).
  Evidence (PMID 23650397; Homo sapiens): SGK1 also potentiated and maintained GR activation in the presence of cortisol, and even after cortisol withdrawal, by increasing GR phosphorylation and GR nuclear translocation Having demonstrated that SGK1 mediates the cortisol-induced increase in GR phosphorylation at the S203 and S211 phospho-sites, which enhance GR nuclear translocation, but not at the S226 site, which inhibits nuclear translocation

NR2F2 (COUP transcription factor 2) increases the expression of NR3C1 by transcriptional regulation (indirect).
  Evidence (PMID 14739255; Homo sapiens): Gralpha, but not grbeta, enhanced coup-tfii-induced transactivation of the simple coup-tfii-responsive 7alpha-hydroxylase promoter through the transcriptional activity of its activation function-1 domain, whereas coup-tfii repressed gralpha-induced transactivation of the glucocorticoid-responsive promoter by attracting the silencing mediator for retinoid and thyroid hormone receptors.

PELP1 (Proline-, glutamic acid- and leucine-rich protein 1) increases the expression of NR3C1 by transcriptional regulation.
  Evidence (PMID 18682536; Homo sapiens): MNAR functionally interacts with both NH2- and COOH-terminal GR domains to modulate transactivation

PTMS (Parathymosin) increases the expression of NR3C1 by transcriptional regulation.
  Evidence (PMID 16150697; Homo sapiens, HeLa cell): Macromolecular translocation inhibitor II (MTI-II), which was first identified as an in vitro inhibitor of binding between the highly purified glucocorticoid receptor (GR) and isolated nuclei, is an 11.5-kDa Zn2+-binding protein that is also known as ZnBP or parathymosin. MTI-II Enhances GR-dependent Transcription through Its Acidic Domain. MTI-II Enhances GR-dependent Transcription in Cooperation with SRC-1 and p300 in Vivo. CBP and p300 Coprecipitate with MTI-II in a Glucocorticoid Hormone-dependent Manner

HES1 (Transcription factor HES-1) down-regulates the activity of NR3C1.
  Evidence (PMID 24300895; Homo sapiens, U2-OS cell): Altering the expression of HES1 did not obviously affect GR abundance (Figure 3A). However, genome-wide microarrays revealed that overexpression of HES1 resulted in inhibition of GR-mediated changes in the glucocorticoid regulated transcriptome, as compared to non-overexpressing controls

AR (Androgen receptor) represses the expression of NR3C1 by binding.
  Evidence (PMID 9162033; Homo sapiens): Androgen and glucocorticoid receptor heterodimer formation. A possible mechanism for mutual inhibition of transcriptional activity

FKBP5 (Peptidyl-prolyl cis-trans isomerase FKBP5) down-regulates NR3C1 by binding.
  Evidence (PMID 25790864; Homo sapiens): When not associated with glucocorticoids, glucocorticoid receptors are predominantly found in the cytoplasm as part of a multimeric molecular chaperone complex that includes several heat shock proteins (HSPs), such as HSP70 and HSP90, the HSP90_binding protein p23 (also known as PTGES3) and proteins that help to bind HSP90 such as FK506_binding protein 5 (FKBP5).

HSP90AA1 (Heat shock protein HSP 90-alpha) down-regulates NR3C1 by binding.
  Evidence (PMID 21511880; Homo sapiens): We report the crucial underlying role of the intranuclear heat shock protein 90 molecular chaperone complex in pulsatile GR regulation. Pharmacological interference of heat shock protein 90 (HSP90) with geldanamycin during the intranuclear chaperone cycle completely ablated GR's cyclical activity, cyclical cAMP response element-binding protein (CREB) binding protein (CBP)/p300 recruitment, and the associated cyclical acetylation at the promoter region.

HSPA1A (Heat shock 70 kDa protein 1A) down-regulates NR3C1 by binding.
  Evidence (PMID 21730050; Homo sapiens): Interestingly, FKBP51 forms complexes in mitochondria with the glucocorticoid receptor and the Hsp90/Hsp70-based chaperone heterocomplex

mifepristone (chemical) down-regulates the activity of NR3C1 by chemical inhibition.
  Evidence (PMID 8282004; Chlorocebus aethiops, COS-1 cell): The sex steroid progesterone bound with an affinity (ki < 0.01 nM) even higher than that of aldosterone to the human mineralocorticoid receptor and effectively antagonized the effect of aldosterone via the human mineralocorticoid receptor in functional co-transfection assays. This indicates that progesterone has potent antimineralocorticoid properties, while its antiglucocorticoid effects were less pronounced. The partial agonistic activities of antihormones in this assay suggest a direct interaction of antihormone-receptor complexes with the response elements on the DNA. aldosterone shows a higher functional sensitivity for the human mineralocorticoid receptor than deoxycorticosterone (higher affinity) or cortisol (similar affinity). Moreover, the very high binding affinity of the human mineralocorticoid receptor for progesterone (k i < 0.0l nM) in combination with the very low agonistic activity indicates that progesterone may act as a potent human mineralocorticoid receptor antagonist that is even more effective than spironolactone (k~ = 5.7 nM), which displays no partial agonistic activity (fig. 4).

PPP5C (Serine/threonine-protein phosphatase 5) down-regulates the activity of NR3C1 by dephosphorylation at Ser211 (PGKETNEsPWRSDLL).
  Evidence (PMID 19586900; Homo sapiens, MCF-7 cell): Estrogen inhibits glucocorticoid action via protein phosphatase 5 (PP5)-mediated glucocorticoid receptor dephosphorylation. Inhibition of GR phosphorylation at Ser-211 is associated with decreased nuclear retention of GR and decreased gene transcription.

AKT (protein family: AKT1, AKT2, AKT3) down-regulates NR3C1 by phosphorylation at Ser134 (ANLNRSTsVPENPKS).
  Evidence (PMID 24291004; Homo sapiens, acute lymphoblastic leukemia cell): Akt1 impairs glucocorticoid-induced gene expression by direct phosphorylation of nr3c1 at position s134 and blocking glucocorticoid-induced nr3c1 translocation to the nucleus

AKT1 (RAC-alpha serine/threonine-protein kinase) down-regulates NR3C1 by phosphorylation at Ser134 (ANLNRSTsVPENPKS).
  Evidence (PMID 24291004; Homo sapiens, acute lymphoblastic leukemia cell): Akt1 impairs glucocorticoid-induced gene expression by direct phosphorylation of nr3c1 at position s134 and blocking glucocorticoid-induced nr3c1 translocation to the nucleus

CDK5 (Cyclin-dependent kinase 5) down-regulates the activity of NR3C1 by phosphorylation at Ser211 (PGKETNEsPWRSDLL), Ser203 (DLEFSSGsPGKETNE).
  Evidence (PMID 17440046; Homo sapiens): Cdk5 phosphorylated gr at multiple serines, including ser203 and ser211 of its n-terminal domain, and suppressed the transcriptional activity of this receptor on glucocorticoid-responsive promoters by attenuating attraction of transcriptional cofactors to dna.  the effect of CDK5 on GR-induced transcriptional activity is specific to gene promoter, and possibly, to tissue

ERK1/2 (protein family: MAPK3, MAPK1) down-regulates NR3C1 by phosphorylation at Ser226 (IDENCLLsPLAGEDD).
  Evidence (PMID 9199329; in vitro): Cyclin-dependent kinase (CDK) and mitogen-activated protein kinase (MAPK) phosphorylate the rat glucocorticoid receptor in vitro at distinct sites that together correspond to the major phosphorylated receptor residues observed in vivo; MAPK phosphorylates receptor residues threonine 171 and serine 246, whereas multiple CDK complexes modify serines 224 and 232. MAPKs and CDKs exert opposite effects on receptor transcriptional enhancement. From our results, we speculate that activators of the MAPK pathway, such as growth factors, insulin, and certain oncoproteins, or inhibitors of CDK function, such as tumor growth factor beta (TGF_), p21, and p27, might attenuate receptor-induced transcrip- tional responses. In contrast, negative regulators of MAPK, such as pKA, as well as activators of CDK, such as the cyclins or CAKs, should potentiate receptor action.

GSK3B (Glycogen synthase kinase-3 beta) down-regulates the activity of NR3C1 by phosphorylation at Ser404 (SMRPDVSsPPSSSST).
  Evidence (PMID 18838540; Homo sapiens): We found hormone-dependent GR phosphorylation on serine 404 by GSK-3beta [ ]Cells expressing a GR that is incapable of GSK-3beta phosphorylation had a redirection of the global transcriptional response to hormone, including the activation of additional signaling pathways, in part due to the altered ability of unphosphorylatable GR to recruit transcriptional cofactors CBP/p300 and the p65 (RelA) subunit of NF-kappaB

Gbeta (protein family: GNB5, GNB3, GNB1, GNB2, GNB4) down-regulates NR3C1 by phosphorylation.
  Evidence (PMID 9199329; in vitro; inferred from 70% family members): Cyclin-dependent kinase (CDK) and mitogen-activated protein kinase (MAPK) phosphorylate the rat glucocorticoid receptor in vitro at distinct sites that together correspond to the major phosphorylated receptor residues observed in vivo; MAPK phosphorylates receptor residues threonine 171 and serine 246, whereas multiple CDK complexes modify serines 224 and 232. MAPKs and CDKs exert opposite effects on receptor transcriptional enhancement. From our results, we speculate that activators of the MAPK pathway, such as growth factors, insulin, and certain oncoproteins, or inhibitors of CDK function, such as tumor growth factor beta (TGF_), p21, and p27, might attenuate receptor-induced transcrip- tional responses. In contrast, negative regulators of MAPK, such as pKA, as well as activators of CDK, such as the cyclins or CAKs, should potentiate receptor action.

MAPK1 (Mitogen-activated protein kinase 1) down-regulates the activity of NR3C1 by phosphorylation at Ser226 (IDENCLLsPLAGEDD).
  Evidence (PMID 9199329; in vitro): Cyclin-dependent kinase (CDK) and mitogen-activated protein kinase (MAPK) phosphorylate the rat glucocorticoid receptor in vitro at distinct sites that together correspond to the major phosphorylated receptor residues observed in vivo; MAPK phosphorylates receptor residues threonine 171 and serine 246, whereas multiple CDK complexes modify serines 224 and 232. MAPKs and CDKs exert opposite effects on receptor transcriptional enhancement. From our results, we speculate that activators of the MAPK pathway, such as growth factors, insulin, and certain oncoproteins, or inhibitors of CDK function, such as tumor growth factor beta (TGF_), p21, and p27, might attenuate receptor-induced transcrip- tional responses. In contrast, negative regulators of MAPK, such as pKA, as well as activators of CDK, such as the cyclins or CAKs, should potentiate receptor action.

MAPK3 (Mitogen-activated protein kinase 3) down-regulates NR3C1 by phosphorylation at Ser226 (IDENCLLsPLAGEDD).
  Evidence (PMID 9199329; in vitro): Cyclin-dependent kinase (CDK) and mitogen-activated protein kinase (MAPK) phosphorylate the rat glucocorticoid receptor in vitro at distinct sites that together correspond to the major phosphorylated receptor residues observed in vivo; MAPK phosphorylates receptor residues threonine 171 and serine 246, whereas multiple CDK complexes modify serines 224 and 232. MAPKs and CDKs exert opposite effects on receptor transcriptional enhancement. From our results, we speculate that activators of the MAPK pathway, such as growth factors, insulin, and certain oncoproteins, or inhibitors of CDK function, such as tumor growth factor beta (TGF_), p21, and p27, might attenuate receptor-induced transcrip- tional responses. In contrast, negative regulators of MAPK, such as pKA, as well as activators of CDK, such as the cyclins or CAKs, should potentiate receptor action.

MAPK8 (Mitogen-activated protein kinase 8) down-regulates NR3C1 by phosphorylation at Ser226 (IDENCLLsPLAGEDD).
  Evidence (PMID 12351702; Homo sapiens): Taken together, these findings suggest that jnk-mediated phosphorylation of the gr-ser226 enhances gr nuclear export and may contribute to termination of gr-mediated transcription.

CLOCK (Circadian locomoter output cycles protein kaput) represses the expression of NR3C1 by transcriptional regulation.
  Evidence (PMID 21164265; Homo sapiens): We recently reported that the basic helix-loop- helix transcription factor Clock, which is a histone acetyltransferase and a central component of the self-oscillating transcription factor loop that generates circadian rhythms, represses GR transcriptional activity by acetylating lysine residues within the 'lysine cluster' located in the hinge region of the receptor. This Clock-mediated repression of GR transcriptional activity oscillates in inverse phase to the HPA axis, acting as a target tissue counter-regulatory mechanism to the diurnally fluctuating circulating glucocorticoids.

HES1 (Transcription factor HES-1) represses the expression of NR3C1 by transcriptional regulation.
  Evidence (PMID 19129776; Homo sapiens): HES1 binding to the promoter of the NC3C1 gene inhibits its expression and results in insufficient production of the encoded glucocorticoid receptor- rendering these cells resistant to treatment with dexamethasone

NR4A1 (Nuclear receptor subfamily 4immunitygroup A member 1) represses the expression of NR3C1 by transcriptional regulation (indirect).
  Evidence (PMID 15591535; Homo sapiens): Our data suggest a mechanism for transrepression between two nuclear receptors, gr and ngfi-b.

PRKDC (DNA-dependent protein kinase catalytic subunit) acts, with unknown effect, on NR3C1 by phosphorylation at Ser508 (QQATTGVsQETSENP).
  Evidence (PMID 9038175; in vitro): Phosphorylation of the GR fusion protein by DNA-PK mapped to a single site, Ser-527. This site occurs adjacent the GR nuclear localization sequence between the DNA and ligand binding domains of GR, and thus its phosphorylation, if confirmed, has the potential to affect receptor function in vivo.